microRNA: mmu-miR-302d-3p
Species: Mus musculus
Database: DIANA-TarBase

Targets supported by HITS-CLIP (90):
- 6030458C11Rik (RIKEN cDNA 6030458C11 gene)
- Abca1 (ATP-binding cassette, sub-family A member 1)
- Actb (actin, beta)
- Alg9 (ALG9 alpha-1,2-mannosyltransferase)
- Appl1 (adaptor protein, phosphotyrosine interaction, PH domain and leucine zipper containing 1)
- Arid4b (AT-rich interaction domain 4B)
- Arid5b (AT-rich interaction domain 5B)
- Atf4 (activating transcription factor 4)
- Atg13 (autophagy related 13)
- Bcl2 (B cell leukemia/lymphoma 2)
- Cbx6 (chromobox 6)
- Cct2 (chaperonin containing TCP1 subunit 2)
- Cd37 (CD37 antigen)
- Cish (cytokine inducible SH2-containing protein)
- Cltc (clathrin heavy chain)
- Dgka (diacylglycerol kinase, alpha)
- Dnajc3 (DnaJ heat shock protein family (Hsp40) member C3)
- Dusp4 (dual specificity phosphatase 4)
- Eif4g1 (eukaryotic translation initiation factor 4, gamma 1)
- Ell2 (elongation factor for RNA polymerase II 2)
- Emc6 (ER membrane protein complex subunit 6)
- Enc1 (ectodermal-neural cortex 1)
- Epn1 (epsin 1)
- Fam169a (family with sequence similarity 169, member A)
- Fzd10 (frizzled class receptor 10)
- Gga1 (golgi associated, gamma adaptin ear containing, ARF binding protein 1)
- Hbegf (heparin-binding EGF-like growth factor)
- Hmgcs1 (3-hydroxy-3-methylglutaryl-Coenzyme A synthase 1)
- Hr (Hr, lysine demethylase and nuclear receptor corepressor)
- Igf2bp1 (insulin-like growth factor 2 mRNA binding protein 1)
- Il6ra (interleukin 6 receptor, alpha)
- Irf1 (interferon regulatory factor 1)
- Irf4 (interferon regulatory factor 4)
- Jarid2 (jumonji and AT-rich interaction domain containing 2)
- Kat6a (K(lysine) acetyltransferase 6A)
- Kmt2d (lysine (K)-specific methyltransferase 2D)
- Kremen1 (kringle containing transmembrane protein 1)
- Mat2a (methionine adenosyltransferase 2A)
- Matr3 (matrin 3)
- Mbnl1 (muscleblind like splicing regulator 1)
- Mcm3 (minichromosome maintenance complex component 3)
- Mfsd2a (MFSD2 lysolipid transporter A, lysophospholipid)
- Mtmr3 (myotubularin related protein 3)
- N4bp1 (NEDD4 binding protein 1)
- Nfyb (nuclear transcription factor-Y beta)
- Ninl (ninein-like)
- Nucleolin (nucleolin multifunctional protein)
- Otud4 (OTU domain containing 4)
- Pdcd11 (programmed cell death 11)
- Peg3 (paternally expressed 3)
- Pim1 (Pim1, proto-oncogene, serine/threonine kinase)
- Plekha3 (pleckstrin homology domain containing A3)
- Polq (polymerase (DNA directed), theta)
- Prkaa1 (protein kinase, AMP-activated, alpha 1 catalytic subunit)
- Prr5 (proline rich 5 (renal))
- Psap (prosaposin)
- Ptprf (protein tyrosine phosphatase receptor type F)
- Reep3 (receptor accessory protein 3)
- Riok3 (RIO kinase 3)
- Rpap1 (RNA polymerase II associated protein 1)
- Rpl4 (ribosomal protein L4)
- Rragd (Ras-related GTP binding D)
- Scd2 (stearoyl-Coenzyme A desaturase 2)
- Senp3 (SUMO/sentrin specific peptidase 3)
- Setd5 (SET domain containing 5)
- Sfpq (splicing factor proline/glutamine rich (polypyrimidine tract binding protein associated))
- Slc19a2 (solute carrier family 19 (thiamine transporter), member 2)
- Slc26a2 (solute carrier family 26 (sulfate transporter), member 2)
- Slc35a2 (solute carrier family 35 (UDP-galactose transporter), member A2)
- Sos1 (SOS Ras/Rac guanine nucleotide exchange factor 1)
- Stk11 (serine/threonine kinase 11)
- Tars1 (threonyl-tRNA synthetase 1)
- Tmem184b (transmembrane protein 184b)
- Tmem248 (transmembrane protein 248)
- Tmem64 (transmembrane protein 64)
- Trim25 (tripartite motif-containing 25)
- Trim71 (tripartite motif-containing 71)
- Trip12 (thyroid hormone receptor interactor 12)
- Trp53inp1 (transformation related protein 53 inducible nuclear protein 1)
- Txnip (thioredoxin interacting protein)
- Ube2b (ubiquitin-conjugating enzyme E2B)
- Usp32 (ubiquitin specific peptidase 32)
- Vcpip1 (valosin containing protein (p97)/p47 complex interacting protein 1)
- Wdsub1 (WD repeat, SAM and U-box domain containing 1)
- Wipf1 (WAS/WASL interacting protein family, member 1)
- Xpo1 (exportin 1)
- Zbtb26 (zinc finger and BTB domain containing 26)
- Zbtb38 (zinc finger and BTB domain containing 38)
- Zfp367 (zinc finger protein 367)
- Zfp871 (zinc finger protein 871)
